Glycolysis in Mesomycoplasma hyopneumoniae (strain 7448) (Mycoplasma hyopneumoniae)

Class: Carbohydrate degradation

Sub-pathway: D-glyceraldehyde 3-phosphate and glycerone phosphate from D-glucose
Step 2 of 4: Glucose-6-phosphate isomerase, gene pgi (MHP7448_0531), UniProt Q4A7J2, EC 5.3.1.9
  alpha-D-glucose 6-phosphate = beta-D-fructose 6-phosphate [RHEA:11816]
  Location: Cytoplasm
  Function: Catalyzes the reversible isomerization of glucose-6-phosphate to fructose-6-phosphate.
  Evidence for the pathway: by sequence model
Step 3 of 4: ATP-dependent 6-phosphofructokinase, gene pfkA (MHP7448_0111), UniProt Q4A8Q3, EC 2.7.1.11
  beta-D-fructose 6-phosphate + ATP = beta-D-fructose 1,6-bisphosphate + ADP + H(+) [RHEA:16109]
  Cofactors: Mg(2+)
  Regulation: Allosterically activated by ADP and other diphosphonucleosides, and allosterically inhibited by phosphoenolpyruvate.
  Location: Cytoplasm
  Function: Catalyzes the phosphorylation of D-fructose 6-phosphate to fructose 1,6-bisphosphate by ATP, the first committing step of glycolysis.
  Evidence for the pathway: by sequence model

Sub-pathway: D-glyceraldehyde 3-phosphate from glycerone phosphate
Step 1 of 1: Triosephosphate isomerase, gene tpiA (MHP7448_0102), UniProt Q4A8R0, EC 5.3.1.1
  D-glyceraldehyde 3-phosphate = dihydroxyacetone phosphate [RHEA:18585]
  Location: Cytoplasm
  Function: Involved in the gluconeogenesis. Catalyzes stereospecifically the conversion of dihydroxyacetone phosphate (DHAP) to D-glyceraldehyde-3-phosphate (G3P).
  Evidence for the pathway: by sequence model

Sub-pathway: pyruvate from D-glyceraldehyde 3-phosphate
Step 3 of 5: 2,3-bisphosphoglycerate-independent phosphoglycerate mutase, gene gpmI (MHP7448_0595), UniProt Q4A7D1, EC 5.4.2.12
  (2R)-2-phosphoglycerate = (2R)-3-phosphoglycerate [RHEA:15901]
  Cofactors: Mn(2+)
  Function: Catalyzes the interconversion of 2-phosphoglycerate and 3-phosphoglycerate.
  Evidence for the pathway: by sequence model
Step 4 of 5: Enolase, gene eno (MHP7448_0250), UniProt Q4A8B5, EC 4.2.1.11
  (2R)-2-phosphoglycerate = phosphoenolpyruvate + H2O [RHEA:10164]
  Cofactors: Mg(2+)
  Location: Cytoplasm. Secreted. Cell surface
  Evidence for the pathway: by sequence model
